citrate (pro-3S)-lyase
Rhea reaction RHEA:10760

Enzyme classification: EC 4.1.3.6, citrate (pro-3S)-lyase
Equation: citrate = oxaloacetate + acetate
Left side:
- citrate [citrate(3−)]: CHEBI:16947; formula C6H5O7, charge -3; SMILES O=C([O-])CC(O)(CC(=O)[O-])C(=O)[O-]
Right side:
- oxaloacetate [oxaloacetate(2−)]: CHEBI:16452; formula C4H2O5, charge -2; SMILES O=C([O-])CC(=O)C(=O)[O-]
- acetate: CHEBI:30089; formula C2H3O2, charge -1; SMILES CC(=O)[O-]
Reaction SMILES (left to right): O=C([O-])CC(O)(CC(=O)[O-])C(=O)[O-]>>O=C([O-])CC(=O)C(=O)[O-].CC(=O)[O-]
Status: approved, chemically balanced.
Gene Ontology function: GO:0008815 citrate (pro-3S)-lyase activity
Cross-references: EcoCyc CITLY-RXN; MetaCyc CITLY-RXN; KEGG R00362

Enzymes curated in Swiss-Prot (9 proteins, 5 organisms):
- Escherichia coli (strain K12): citE, Citrate lyase subunit beta (P0A9I1); citF, Citrate lyase alpha chain (P75726)
- Escherichia coli O6:H1 (strain CFT073 / ATCC 700928 / UPEC): citE, Citrate lyase subunit beta (P0A9I2)
- Haemophilus influenzae (strain ATCC 51907 / DSM 11121 / KW20 / Rd): citF, Citrate lyase alpha chain (P44459); citE, Citrate lyase subunit beta (P44460)
- Klebsiella pneumoniae: citE, Citrate lyase subunit beta (P17725); citF, Citrate lyase alpha chain (P45413)
- Leuconostoc mesenteroides subsp. cremoris: citE, Citrate lyase subunit beta (O53078); citF, Citrate lyase alpha chain (O53079)

Literature: PMID:13239657, PMID:336371, PMID:6354265
